DYNC2I2 (Homo sapiens): relations recorded in Comparative Toxicogenomics Database
Gene-to-gene relations here were derived automatically, often by joining two papers through a shared chemical. They need not mean that one gene acts on the other.

DYNC2I2 has its state changed by ABCC1 [PMID 12018890, 23052202, 26598702]; AQP9 [PMID 15336539, 16968895, 19100828, 23563754, 25953102, 26598702]; CSF3 [PMID 22940758, 26598702]; SLC2A1 [PMID 17064664, 26598702].
DYNC2I2 is affected by Arsenic [PMID 18414638, 25304211]; Arsenic Trioxide [PMID 26598702]; Copper [PMID 20971185]; Enterolactone [PMID 19167446]; acrylamide [PMID 32763439]; aflatoxin B1 [PMID 30157460]; all-trans-retinoic acid [PMID 23724009]; atrazine [PMID 22378314]; benzo[a]pyrene [PMID 30157460]; benzo[e]pyrene [PMID 30157460]; calcitriol [PMID 21592394]; cisplatin [PMID 27392435, 27594783]; cobalt dichloride [PMID 19320972]; copper(II) sulfate [PMID 19549813]; coumestrol [PMID 19167446]; cyclosporin A [PMID 25562108]; doxorubicin [PMID 29803840]; ethanol [PMID 29432896]; ethyl methanesulfonate [PMID 23649840]; formaldehyde [PMID 23649840]; iron dichloride [PMID 35984750]; methapyrilene [PMID 30157460]; methyl methanesulfonate [PMID 23649840]; quercetin [PMID 21632981]; sodium arsenite [PMID 34032870].
DYNC2I2 is affected by sulforaphane [PMID 31838189]; sunitinib [PMID 31533062]; testosterone [PMID 21592394]; thapsigargin [PMID 22378314]; tunicamycin [PMID 22378314]; urethane [PMID 28818685]; valproic acid [PMID 23179753, 25979313].